pmaip1 (ZFIN:ZDB-GENE-070119-3)
Organism: Danio rerio
Type: Gene Ontology causal activity model

Annotated activities:
- pmaip1 acts causally upstream of or within positive regulation of apoptotic process [direct assay: PMID 16888646]
- pmaip1 acts causally upstream of or within not positive regulation of endopeptidase activity [mutant phenotype: PMID 16888646]
Other statements:
- pmaip1 has no recorded location [no data found: GO_REF:0000015]